SynGO synapse annotation of Comt
Organism: Rattus norvegicus
Type: Gene Ontology causal activity model
Rationale: Fig.1: " (e) COMT-ir in a postsynaptic dendritic spine (asterisk) in parietal cortex (at, axon terminal). (f) COMT-ir in a postsynaptic spine (asterisk) and in astrocytic processes (ap) in close association with an axon terminal (at) in parietal cortex.". Experimental description: - "Catechol-O-methyltransferase (COMT) in rat brain..."

Annotated activities:
1. activity of Comt [PMID 7617303]
   occurs in: postsynapse (part of glutamatergic synapse (part of neocortex)) [PMID 7617303]

Gene products: Comt